Caption: Effect of compounds obtained from E. globulus leaves in the amyloidogenic pathway and in the formation of amyloid-β (Aβ) in AD. The amyloidogenic pathway is initiated with the enzymatic breakdown of amyloid precursor protein (APP) by β-secretase enzyme followed by catalytic cleavage of APP by γ-secretase to originate non-soluble protein or Aβ. Aβ oligomerization and accumulation leads to synaptic dysfunction and neurodegeneration.
Paper: Forest Biomass as a Promising Source of Bioactive Essential Oil and Phenolic Compounds for Alzheimer’s Disease Therapy. Patrícia Moreira, et al. Int J Mol Sci. 2022 Aug;23(15):8812. PMC9369093, F2
Pathway figure: Forest Biomass as a Promising Source of Bioactive Essential Oil and Phenolic Compounds for Alzheimer’s Disease Therapy
